A KEGG ortholog group

## Functional classification
* KEGG Orthology (KO) > Not Included in Pathway or Brite > Unclassified: metabolism > Enzymes with EC numbers

This ortholog is response regulator aspartate phosphatase D.
KEGG ortholog K06362
Symbol: rapD
EC: 3.1.-.-

## Genes in model organisms
* Bacillus subtilis subsp. subtilis 168: rapD
